VEZT
Organism: Homo sapiens
Identifier: Q9HBM0
Protein name: Vezatin

Regulation collected from pathway and interaction resources:
ADGRV1 (Adhesion G protein-coupled receptor V1) activates VEZT [SPIKE; PMID 17567809]
hsa-miR-30a-3p targets the mRNA of VEZT [miRTarBase; PMID 16239240]
hsa-miR-34c-5p targets the mRNA of VEZT [miRTarBase; PMID 21156161]
Binding partners, no direction known: MYO7A [HPRD, Lit-BM-17, SPIKE; PMID 11080149]; USH2A [SPIKE; PMID 17567809]

Intercellular roles and location: adherens junction, intracellular, plasma membrane, transmembrane, transmembrane predicted